propanoyl-CoA degradation II

Organisms with evidence: Arabidopsis thaliana, Candida albicans SC5314, Metallosphaera sedula, Chloroflexus aurantiacus, Halomonas sp. HTNK1, Ureibacillus massiliensis, Bacillus subtilis subsp. subtilis str. 168
Source: MetaCyc

Identifier: PWY-7574
Synonyms: propionyl-CoA degradation II
Pathway class: Propanoate Degradation
Linked pathways: acetyl-CoA -> TCA cycle II (plants and fungi)
Expected taxonomic range: Bacteria; Metazoa; Fungi; Viridiplantae
Key reactions: 3-hydroxypropanoyl-CoA hydrolase

Reaction steps:
1. propanoyl-CoA + oxygen => acryloyl-CoA + hydrogen peroxide (EC 1.3.3.6; RXN-15977)
   enzyme: propanoyl-CoA oxidase, gene not recorded (protein propanoyl-CoA oxidase monomer)
   enzyme: propanoyl-CoA oxidase [Arabidopsis thaliana], encoded by ACX4 (At3g51840)
   enzyme: propionyl-CoA oxidase [Arabidopsis thaliana], encoded by pco
2. acryloyl-CoA + H2O <=> 3-hydroxypropanoyl-CoA (EC 4.2.1.116; RXN-6383)
   enzyme: 3-hydroxypropionyl-CoA dehydratase, gene not recorded (protein propionyl-CoA synthase subunit)
   enzyme: D-specific acryloyl-CoA hydratase [Candida albicans SC5314], encoded by FOX2 (A0A1D8PJ13); located in peroxisome
   enzyme: 3-hydroxypropionyl-CoA dehydratase [Metallosphaera sedula], encoded by Msed_2001
   enzyme: 3-hydroxypropionyl-CoA dehydratase [Chloroflexus aurantiacus], encoded by pcs (Q8VRG6)
3. 3-hydroxypropanoyl-CoA + H2O => H+ + 3-hydroxypropanoate + coenzyme A (EC 3.1.2.4; RXN-6384)
   enzyme: 3-hydroxypropanonyl-CoA hydrolase [Candida albicans SC5314], encoded by EHD3 (Q5AI24); located in mitochondrion
4. 3-hydroxypropanoate + NAD+ <=> 3-oxopropanoate + NADH + H+ (EC 1.1.1.59; 3-HYDROXYPROPIONATE-DEHYDROGENASE-RXN)
   enzyme: 3-hydroxypropionate dehydrogenase [Halomonas sp. HTNK1], encoded by dddA (C8YX89)
   enzyme: 3-hydroxypropanonate dehydrogenase [Candida albicans SC5314], encoded by HPD1 (A0A1D8PQ07); located in mitochondrion
   enzyme: 3-hydroxypropionate dehydrogenase [Ureibacillus massiliensis], encoded by pydE (A0A0A3J5T1)
5. 3-oxopropanoate + coenzyme A + NAD+ => acetyl-CoA + CO2 + NADH (EC 1.2.1.18; RXN-2902)
   enzyme: malonate semialdehyde dehydrogenase [Candida albicans SC5314], encoded by ALD6 (A0A1D8PM94)
   enzyme: malonate semialdehyde dehydrogenase, gene not recorded (protein malonate-semialdehyde dehydrogenase); inhibited by NADH (competitive)
   enzyme: malonate-semialdehyde dehydrogenase, gene not recorded
   enzyme: malonate-semialdehyde dehydrogenase [Bacillus subtilis], encoded by mmsA (BSU39760)
   enzyme: malonate semialdehyde dehydrogenase, gene not recorded; cofactors: NADP+, NAD+

Genes (11): ACX4, pco, FOX2, Msed_2001, pcs, EHD3, dddA, HPD1, pydE, ALD6, mmsA
